A drug

Properties:
* Formula: InCl3
* Exact mass: 219.8104
* Mol weight: 221.17

Efficacy:
* Diagnostic aid, Radioactive agent

This drug is Indium In 111 chloride (USP).
KEGG drug D02107
Also called: Indium (111In) chloride injection (JP18); Indiclor (TN)

Classification:
* Therapeutic category of drugs in Japan > 4  Agents affecting cellular function > 43  Radioactive drugs > 430  Radioactive drugs > 4300  Radioactive drugs
* Drugs listed in the Japanese Pharmacopoeia > Chemicals

Comment:
* Therapeutic category: 4300
* Product: D02107<JP>

Cross-references:
* CAS: 10025-82-8
* PubChem: 7849168
* NIKKAJI: J43.827H
